beta-1,3-galactosyltransferase
KEGG ortholog K14413
Symbol: GALT1
EC: 2.4.1.-

## Pathways
- Various types of N-glycan biosynthesis (map00513)
- Metabolic pathways (map01100)

## Functional classification
- KEGG Orthology (KO) > Brite Hierarchies > Protein families: metabolism > Glycosyltransferases
- Glycosyltransferases > Glycan extension > N-Glycan

## Genes in model organisms
- Arabidopsis thaliana (thale cress): GALT1
- Oryza sativa japonica (Japanese rice): 4329760, 4340564

## Cross-references
- CAZy: GT31

## References
- Strasser R et al. A unique beta1,3-galactosyltransferase is indispensable for the biosynthesis of N-glycans containing Lewis a structures in Arabidopsis thaliana. Plant Cell 19:2278-92 (2007) PMID:17630273
